Organism: Cereibacter sphaeroides (strain ATCC 17025 / ATH 2.4.3) (Rhodobacter sphaeroides)

Sub-pathway: heme A from heme O
Step 1 of 1: Heme A synthase, gene ctaA (Rsph17025_3812), UniProt A4WZ55, EC 1.17.99.9
  Fe(II)-heme o + 2 A + H2O => Fe(II)-heme a + 2 AH2 [RHEA:63388]
  Cofactors: heme b
  Location: Cell membrane; Multi-pass membrane protein
  Function: Catalyzes the conversion of heme O to heme A by two successive hydroxylations of the methyl group at C8. The first hydroxylation forms heme I, the second hydroxylation results in an unstable dihydroxymethyl group, which spontaneously dehydrates, resulting in the formyl group of heme A.
  Evidence for the pathway: by sequence model

Pathway: heme A biosynthesis (porphyrin-containing compound metabolism) in Cereibacter sphaeroides (strain ATCC 17025 / ATH 2.4.3) (Rhodobacter sphaeroides).
